MNXR191937: Aromatic amino acid aminotransferase phenylalanine

Reaction: L-leucine (MNXM1106761) + 3-phenylpyruvate (MNXM730221) = 4-methyl-2-oxopentanoate (MNXM404) + L-phenylalanine (MNXM741664)
Mass and charge balanced.
Compounds:
- L-leucine (MNXM1106761; chebi:57427), C6H13NO2, charge 0, SMILES CC(C)C[C@H]([NH3+])C(=O)[O-]
- 3-phenylpyruvate (MNXM730221; chebi:18005), C9H7O3, charge -1, SMILES O=C([O-])C(=O)CC1=CC=CC=C1
- 4-methyl-2-oxopentanoate (MNXM404; chebi:17865), C6H9O3, charge -1, SMILES CC(C)CC(=O)C(=O)[O-]
- L-phenylalanine (MNXM741664; chebi:58095), C9H11NO2, charge 0, SMILES [NH3+][C@@H](CC1=CC=CC=C1)C(=O)[O-]

The same reaction in each source database:
- BiGG araphe1 (Aromatic amino acid aminotransferase phenylalanine): L-Leucine + Phenylpyruvate = 4-Methyl-2-oxopentanoate + L-Phenylalanine
- ModelSEED rxn11209 (Aminotransferase; rll_36): L-Phenylalanine + 4MOP = L-Leucine + Phenylpyruvate
